Organism: Homo sapiens
Type: enzyme
EC: 3.1.1.47
Location: Cytoplasm
General function: Involved in hydrolase activity
Specific function: Inactivates paf by removing the acetyl group at the sn-2 position. This is a catalytic subunit. Plays an important role during the development of brain.

Reactions
1-alkyl-2-acetyl-sn-glycero-3-phosphocholine + Water = 1-alkyl-sn-glycero-3-phosphocholine + Acetic acid (experimental data)
2-Acetyl-1-alkyl-sn-glycero-3-phosphocholine + Water = 1-Organyl-2-lyso-sn-glycero-3-phosphocholine + Acetic acid (experimental data; R04452)

Pathways
Ether lipid metabolism (map00565)

Associated metabolites
Acetic acid; Water; PC(18:1(9Z)e/2:0); LysoPC(O-18:0/0:0); LysoPC(0:0/18:0); LysoPC(10:0/0:0); LysoPC(14:0/0:0); LysoPC(14:1(9Z)/0:0); LysoPC(15:0/0:0); LysoPC(16:0/0:0); LysoPC(16:1(9Z)/0:0); LysoPC(17:0/0:0); LysoPC(18:0/0:0); LysoPC(18:1(11Z)/0:0); LysoPC(18:1(9Z)/0:0); LysoPC(18:2(9Z,12Z)/0:0); LysoPC(18:3(6Z,9Z,12Z)/0:0); LysoPC(18:3(9Z,12Z,15Z)/0:0); LysoPC(18:4(6Z,9Z,12Z,15Z)/0:0); LysoPC(20:0/0:0); LysoPC(20:1(11Z)/0:0); LysoPC(20:2(11Z,14Z)/0:0); LysoPC(20:3(5Z,8Z,11Z)/0:0); LysoPC(20:3(8Z,11Z,14Z)/0:0); LysoPC(20:4(5Z,8Z,11Z,14Z)/0:0); LysoPC(20:4(8Z,11Z,14Z,17Z)/0:0); LysoPC(20:5(5Z,8Z,11Z,14Z,17Z)/0:0); LysoPC(22:0/0:0); LysoPC(22:1(13Z)/0:0); LysoPC(22:2(13Z,16Z)/0:0); LysoPC(22:4(7Z,10Z,13Z,16Z)/0:0); LysoPC(22:5(4Z,7Z,10Z,13Z,16Z)/0:0); LysoPC(22:5(7Z,10Z,13Z,16Z,19Z)/0:0); LysoPC(22:6(4Z,7Z,10Z,13Z,16Z,19Z)/0:0); LysoPC(24:0/0:0); LysoPC(24:1(15Z)/0:0); LysoPC(P-16:0/0:0); LysoPC(P-18:1(9Z)/0:0); 1-O-Hexadecyl-sn-glycero-3-phosphocholine

Gene Ontology
Biological process: lipid metabolic process; spermatogenesis; brain development; nervous system development; lipid catabolic process
Cellular component: cytosol
Function: catalytic activity; hydrolase activity
Molecular function: platelet-activating factor acetyltransferase activity; 1-alkyl-2-acetylglycerophosphocholine esterase activity

References
PMID 15489334, PMID 15057824, PMID 7669037

Protein: Platelet-activating factor acetylhydrolase IB subunit gamma (gene PAFAH1B3, UniProt Q15102, HMDBP00528, locus 19q13.1); also called PAF acetylhydrolase 29 kDa subunit, PAF-AH 29 kDa subunit, PAF-AH subunit gamma, PAFAH subunit gamma